Pathway: D-alanine biosynthesis
Organism: Nitrosococcus oceani (strain ATCC 19707 / BCRC 17464 / JCM 30415 / NCIMB 11848 / C-107)

Class: Amino-acid biosynthesis

Sub-pathway: D-alanine from L-alanine
Step 1 of 1: Alanine racemase, gene alr (Noc_0224), UniProt Q3JEJ2, EC 5.1.1.1
  L-alanine = D-alanine [RHEA:20249]
  Cofactors: pyridoxal 5'-phosphate
  Evidence for the pathway: by sequence model
